MNXR118260: 4-methylsterol monooxygenase

Reaction: 4alpha-methylzymosterol + 6 a reduced b-type cytochrome + 3 O2 = 6 an oxidized b-type cytochrome + 4alpha-carboxyzymosterol + 4 H2O
Not balanced or not checked.
Compounds:
- 4alpha-methylzymosterol (MNXM1104216; chebi:1949), C28H46O, charge 0, SMILES CC(C)=CCC[C@@H](C)[C@H]1CC[C@H]2C3=C(CC[C@]12C)[C@@]1(C)CC[C@H](O)[C@@H](C)[C@@H]1CC3
- a reduced b-type cytochrome (MNXM726611; metacycM:Cytochromes-B-Reduced), C34H30FeN4O4*, charge -2, SMILES [*][Fe-2]123N4C5=CC6=[N+]1C(=CC1=C(C=C)C(C)=C(C=C7C(C)=C(CCC(=O)[O-])C(=[N+]72)C=C4C(CCC(=O)[O-])=C5C)N13)C(C)=C6C=C
- O2 (MNXM735438; chebi:15379), O2, charge 0, SMILES O=O
- an oxidized b-type cytochrome (MNXM726594; metacycM:Cytochromes-B-Oxidized), C34H30FeN4O4*, charge -1, SMILES [*][Fe-]123N4C5=CC6=[N+]1C(=CC1=C(C=C)C(C)=C(C=C7C(C)=C(CCC(=O)[O-])C(=[N+]72)C=C4C(CCC(=O)[O-])=C5C)N13)C(C)=C6C=C
- 4alpha-carboxyzymosterol (MNXM739474; chebi:143575), C28H43O3, charge -1, SMILES CC(C)=CCC[C@@H](C)[C@H]1CC[C@H]2C3=C(CC[C@]12C)[C@@]1(C)CC[C@H](O)[C@@H](C(=O)[O-])[C@@H]1CC3
- H2O (WATER; mnx:WATER), H2O, charge 0, SMILES [H]O[H]
EC numbers: 1.14.18.9 (4alpha-methylsterol monooxygenase)

The same reaction in each source database:
- MetaCyc RXN-13709 (4-methylsterol monooxygenase): 4alpha-methyl-zymosterol + 3 dioxygen + 6 a ferrocytochrome b5 + 5 H+ => 4alpha-carboxy-5alpha-cholesta-8,24-dien-3beta-ol + 6 a ferricytochrome b5 + 4 H2O
